MNXR97656: DUTP transport via ATP antiport

Reaction: ATP (MNXM3) [side 1] + dUTP (MNXM452) [side 2] = ATP (MNXM3) [side 2] + dUTP (MNXM452) [side 1]
Mass and charge balanced. Transport between compartments.

The same reaction in each source database:
- BiGG DNDPt43m (DUTP transport via ATP antiport): ATP C10H12N5O13P3 [cytosol] + DUTP C9H11N2O14P3 [mitochondrion] = DUTP C9H11N2O14P3 [cytosol] + ATP C10H12N5O13P3 [mitochondrion]
- VMH DNDPt43m: ATP [mitochondrion] + dUTP [cytosol] => ATP [cytosol] + dUTP [mitochondrion]
